brorphine
organism not stated, Comparative Toxicogenomics Database, MeSH C000713089

Brorphine results in increased activity of protein:
- OPRM1 (PMID 35072756)
